D-allose transport system substrate-binding protein
KEGG ortholog K10549
Symbol: alsB

[Pathways]
- ABC transporters (map02010)

[Functional classification]
- KEGG Orthology (KO) > Brite Hierarchies > Protein families: signaling and cellular processes > Transporters
- Transporters > ABC transporters, prokaryotic type > Saccharide, polyol, and lipid transporters > D-Allose transporter

[Genes in model organisms]
- Escherichia coli K-12 MG1655: alsB

[Cross-references]
- COG: COG1879
- TC: 3.A.1.2.6

[References]
- Kim C et al. The D-allose operon of Escherichia coli K-12. J Bacteriol 179:7631-7 (1997) PMID:9401019
